A KEGG ortholog group

This ortholog is outer membrane lipoprotein SlyB.
KEGG ortholog K06077
Symbol: slyB

[Genes in model organisms]
Escherichia coli K-12 MG1655: slyB
Pseudomonas aeruginosa PAO1: PA1053
